Relations of Homo sapiens TMEM126B in Comparative Toxicogenomics Database, through Pathway Commons
Pathway Commons computed the links between genes from records about chemicals. Many just mean that two genes share a chemical or a treatment in the cited papers.

TMEM126B has its state changed by AQP7 [PMID 11972053, 32406909]; AQP9 [PMID 11972053, 19341753, 32406909]; AS3MT [PMID 28537708, 32406909]; CTSL [PMID 23968587, 32406909]; GSTO1 [PMID 16930657, 32406909]; PNP [PMID 12928150, 19248796, 32406909]; SLCO1B1 [PMID 16479312, 32406909].
TMEM126B is affected by 2-methylcholine [PMID 21179406]; Lactic Acid [PMID 30851411]; Resveratrol [PMID 23557933]; aflatoxin B1 [PMID 27153756]; arsenite(3-) [PMID 32406909]; atrazine [PMID 22378314]; benzo[a]pyrene [PMID 27901495]; butan-1-ol [PMID 29432896]; dicrotophos [PMID 28302478]; ethanol [PMID 29432896]; quercetin [PMID 21632981]; urethane [PMID 28818685]; vorinostat [PMID 27188386].
TMEM126B is in a complex with G3BP1.